Caption: The diagram illustrates the mechanism of E93-mediated metabolic homeostasis in the A. aegypti female mosquitoes following a blood meal. In iEGFP mosquitoes, the metabolic homeostasis after blood feeding is maintained through the cooperation of E93’s genomic action and insulin signaling pathway. The transcription factor E93 directly inhibits the expression of PEPCK. Simultaneously, IPCs from brains produce sufficient ILP3 in response to blood meal, leading to Akt-mediated phosphorylation of GSK3β and FoxO. These phosphorylation events promote glycogen synthesis and inhibit PEPCK expression during gluconeogenesis. Conversely, in iE93 mosquitoes, E93 deficiency disrupts this regulatory network. Knockdown of E93 abolishes its direct inhibitory effect on PEPCK. Moreover, E93 deficiency impairs ILP3 production in IPCs, leading to a decrease in Akt/GSK3β phosphorylation and an increase in nuclear FoxO. This results in a decline in glycogen synthesis and an upregulation in the PEPCK expression, respectively. Collectively, these disruptions lead to metabolic disorder in iE93 female mosquitoes
Paper: Genomic and insulin-mediated control of metabolic homeostasis by the mosquito ecdysone-induced gene E93. Xueli Wang, et al. Proc Natl Acad Sci U S A. 2025 Oct 29;122(44). PMC12595457, F7
Pathway figure: Diagram illustrates the mechanism of E93-mediated metabolic homeostasis in the A
